Possible Homo sapiens genes, matched automatically to the figure's text: TNF, BOK, HSPA9, NFKBIA, MEN1, BID, BCL2L2, DDX20, BAD, BTG2, BTG1, DAO, PEA15, HTRA2, HSPD1, CFLAR, DIABLO, CAD, FOXO3

Caption: Mitochondrial regulation of the apoptotic pathway is altered in disease and modulated by sirolimus treatment. Expression of mitochondrial and cytosolic components involved in apoptosis in nephritis compared with asymptomatic tissue. The thick grey oval represents the mitochondria. The horizontal double line represents the plasma membrane. Two genes (DDX20 and MLH1) known to be involved in apoptosis were not connected to the main pathway in IPA. Green colour indicates higher level of expression in disease and red colour indicates lower level of expression in disease. The names of the genes are in "nodes". The shape of the nodes is related to gene function/family membership. The lines between the nodes represent the connectivity between genes. Solid lines indicate direct protein-protein interactions. Dotted lines represent indirect interactions.
Paper: Mapping similarities in mTOR pathway perturbations in mouse lupus nephritis models and human lupus nephritis. Padmalatha S Reddy, et al. Arthritis Res Ther. 2008;10(6):R127-R127. PMC2656226, Figure 6
Pathway figure: Mitochondrial regulation of the apoptotic pathway is altered in disease and modulated by sirolimus treatment
